L-proline biosynthesis in Alkalilimnicola ehrlichii (strain ATCC BAA-1101 / DSM 17681 / MLHE-1)

Class: Amino-acid biosynthesis

Sub-pathway: L-glutamate 5-semialdehyde from L-glutamate
Step 2 of 2: Gamma-glutamyl phosphate reductase, gene proA (Mlg_0403), UniProt Q0ABN0, EC 1.2.1.41
  L-glutamate 5-semialdehyde + phosphate + NADP(+) = L-glutamyl 5-phosphate + NADPH + H(+) [RHEA:19541]
  Location: Cytoplasm
  Evidence for the pathway: by sequence model
